microRNA: hsa-miR-181a-5p
Species: Mus musculus
Database: miRTarBase
Content: experimentally tested microRNA to target interactions; genes are those of the organism named

Weak evidence from HITS-CLIP聽, PMID 24038734 (2):
Ddit4, Unc5b
